One subsystem of iLB1027_lipid, a genome-scale metabolic model of Phaeodactylum tricornutum CCAP 1055/1: 12 reactions and 14 genes.

1. Citrate synthase, EC 2.3.3.16, 2.3.3.1, 2.3.3.3
   Acetyl-CoA + H2O + Oxaloacetate -> Citrate + CoA + H+  (mitochondria)
   Genes: PHATRDRAFT_30145

2. Fumarase, EC 4.2.1.2
   Fumarate + H2O <-> L-Malate  (cytosol)
   Genes: Fum [PHATRDRAFT_36139]

3. Isocitrate dehydrogenase  NAD, EC 1.1.1.286, 1.1.1.41
   Isocitrate + NAD+ -> 2-Oxoglutarate + CO2 + NADH  (mitochondria)
   Genes: PHATRDRAFT_14762 or PHATRDRAFT_45017

4. Oxoglutarate dehydrogenase  lipoamide, EC 1.2.4.2
   2-Oxoglutarate + H+ + Lipoamide -> CO2 + S Succinyldihydrolipoamide  (mitochondria)
   Genes: OGD1 [PHATRDRAFT_29016]

5. Oxoglutarate dehydrogenase  dihydrolipoamide S succinyltransferase, EC 2.3.1.61
   CoA + S Succinyldihydrolipoamide <-> Dihydrolipoamide + Succinyl-CoA  (mitochondria)
   Genes: PHATRDRAFT_40430

6. Isocitrate lyase, EC 4.1.3.1
   Isocitrate -> Glyoxylate + Succinate  (peroxisome/glyoxysome)
   Genes: PHATRDRAFT_14401

7. Malate synthase, EC 2.3.3.9
   Acetyl-CoA + Glyoxylate + H2O -> CoA + H+ + L-Malate  (peroxisome/glyoxysome)
   Genes: MS [PHATRDRAFT_54478]

8. Ribulose-bisphosphate carboxylase, EC 4.1.1.39
   O2 + D-Ribulose 1,5-bisphosphate -> 2-Phosphoglycolate + 3-Phospho-D-glycerate + 2 H+  (chloroplast)
   Genes: YP_874417_AT1 and YP_874418_AT1

9. Phosphoglycolate phosphatase, chloroplast, EC 3.1.3.18
   2-Phosphoglycolate + H2O -> Glycolate + Phosphate  (chloroplast)
   Genes: PHATRDRAFT_draft1186

10. (S)-2-hydroxy-acid oxidase, EC 1.1.3.15
   Glycolate + O2 -> Glyoxylate + Hydrogen peroxide  (peroxisome/glyoxysome)
   Genes: GOX [PHATRDRAFT_22568]

11. Glycolate oxidase, mitochondrial
   Glycolate + O2 -> Glyoxylate + Hydrogen peroxide  (mitochondria)
   Genes: PHATRDRAFT_50804

12. Glycerate dehydrogenase
   Glyoxylate + H+ + NADH -> Glycolate + NAD+  (mitochondria)
   Genes: PHATRDRAFT_34672

Genes: MS, PHATRDRAFT_30145, PHATRDRAFT_draft1186, PHATRDRAFT_40430, OGD1, Fum, PHATRDRAFT_14762, PHATRDRAFT_45017, PHATRDRAFT_14401, YP_874417_AT1, YP_874418_AT1, GOX, PHATRDRAFT_50804, PHATRDRAFT_34672

Subsystem: Glyoxylate cycle; TCA cycle; Dicarboxylate metabolism